MNXR132916: L-xylulose reductase

Reaction: erythritol (MNXM1371602) + NADP(+) (MNXM5) = H(+) (MNXM1) + D-erythrose (MNXM737002) + NADPH (MNXM738702)
Mass and charge balanced.
Compounds:
- erythritol (MNXM1371602; chebi:17113), C4H10O4, charge 0, SMILES OC[C@@H](O)[C@@H](O)CO
- NADP(+) (MNXM5; chebi:58349), C21H25N7O17P3, charge -3, SMILES NC(=O)C1=CC=C[N+]([C@@H]2O[C@H](COP(=O)([O-])OP(=O)([O-])OC[C@H]3O[C@@H](N4C=NC5=C4N=CN=C5N)[C@H](OP(=O)([O-])[O-])[C@@H]3O)[C@@H](O)[C@H]2O)=C1
- H(+) (MNXM1; mnx:PROTON), H, charge 1, SMILES [H+]
- D-erythrose (MNXM737002; chebi:27904), C4H8O4, charge 0, SMILES O=C[C@H](O)[C@H](O)CO
- NADPH (MNXM738702; chebi:57783), C21H26N7O17P3, charge -4, SMILES NC(=O)C1=CN([C@@H]2O[C@H](COP(=O)([O-])OP(=O)([O-])OC[C@H]3O[C@@H](N4C=NC5=C4N=CN=C5N)[C@H](OP(=O)([O-])[O-])[C@@H]3O)[C@@H](O)[C@H]2O)C=CC1
EC numbers: 1.1.1; 1.1.1.10 (L-xylulose reductase); 1.1.1.21 (aldose reductase)

The same reaction in each source database:
- Rhea 59928: erythritol + NADP(+) = D-erythrose + NADPH + H(+)
- SABIO-RK 6740: H+ + NADPH + D-Erythrose = NADP+ + Erythritol
